EPO: pathway-derived functional interactions
Reactome functional interaction network. Organism: Homo sapiens.

EPO acts on [activation, same complex, same reaction, shared input] GRB2, JAK2, SHC1, STAT5A.
EPO acts on [activation, same complex, shared input] CRKL, GAB1, IRS2, PLCG1, SOS1, STAT5B.
EPO acts on [activation] BTK, CBL, MAPK14, MAPK8, RAP1A, STAT1, TEC, VAV2.
EPO acts on [catalysis] HRAS, KRAS, NRAS.
EPO acts on and is acted on by [activation, expression control] NFKB1.
EPO acts on and is inhibited (-) by [activation, inhibition] PTPN6.
EPO is acted on by [expression control] HIF1A, SMAD3, SMAD4, SP1.
EPO is functionally linked, without direction, to [same complex, same reaction, shared input] EPOR, KIT, KITLG, LYN.
EPO is functionally linked, without direction, to [same complex, shared input] PIK3CA, PIK3CB, PIK3CD, PIK3CG, PIK3R1, PIK3R5, PLCG2, RAPGEF1, SOCS3, VAV1.
EPO is functionally linked, without direction, to [same reaction] PTPN11.
EPO is inhibited by (-) [inhibition] CDC25A, SH2B3.